Relations of Homo sapiens MYEOV in Comparative Toxicogenomics Database, through Pathway Commons
This database curates links between chemicals and genes. Its gene-to-gene pairs are inferred by rule, often only because both genes are linked to the same chemical, so the cited papers may not show a direct effect.

MYEOV has its expression controlled by NAT10 [PMID 35877022].
MYEOV is affected by 17beta-estradiol [PMID 31614463]; 4,4'-sulfonyldiphenol [PMID 33476716]; 5-aza-2'-deoxycytidine [PMID 19559774]; Arsenic [PMID 31135185]; BKM120 [PMID 36139627]; CH-223191 [PMID 28655636]; N(alpha)-methyl-L-tryptophan [PMID 31054353]; N-nitrosodiethylamine [PMID 21527772]; Resveratrol [PMID 23557933]; aristolochic acid A [PMID 33212167]; benzo[a]pyrene [PMID 27901495]; butanal [PMID 26079696]; cisplatin [PMID 27392435]; copper(II) sulfate [PMID 19549813]; cyclosporin A [PMID 25562108]; diazinon [PMID 22964155]; dioxygen [PMID 26516004]; formaldehyde [PMID 28937961]; nickel atom [PMID 24768652, 25583101]; paracetamol [PMID 26690555]; pentanal [PMID 26079696]; silicon dioxide [PMID 25895662]; sodium arsenite [PMID 24570342]; sotorasib [PMID 36139627]; sulforaphane [PMID 31838189].
MYEOV is affected by temozolomide [PMID 31758290]; trametinib [PMID 36139627]; tris(2-butoxyethyl) phosphate [PMID 29024780]; urethane [PMID 28818685]; valproic acid [PMID 28001369].